Relations of Homo sapiens PHAF1 in Comparative Toxicogenomics Database, through Pathway Commons
Pathway Commons computed the links between genes from records about chemicals. Many just mean that two genes share a chemical or a treatment in the cited papers.

PHAF1 has its state changed by CXCL8 [PMID 25435355, 28238931]; HSPA1A [PMID 25435355, 31730894].
PHAF1 is affected by (-)-epigallocatechin 3-gallate [PMID 31195006]; 8-Br-cAMP [PMID 22079614]; FR900359 [PMID 37730182]; N(alpha)-methyl-L-tryptophan [PMID 31054353]; aflatoxin B1 [PMID 27153756]; benzo[a]pyrene [PMID 25435355, 27901495, 30157460]; benzo[e]pyrene [PMID 30157460]; cyclosporin A [PMID 20106945, 25562108]; doxorubicin [PMID 29803840]; formaldehyde [PMID 20655997]; fulvestrant [PMID 31601247]; leflunomide [PMID 28988120]; methapyrilene [PMID 30157460]; sunitinib [PMID 31533062]; temozolomide [PMID 31758290]; trichostatin A [PMID 28542535].